SBML model, repository biomodels-net/path2models: Chronic myeloid leukemia

Organism: Homo sapiens
Annotated as: KEGG hsa05220

Model of “Chronic myeloid leukemia” in “Homo sapiens (human)”
Chronic myelogenous leukemia (CML) originates in a pluripotent hematopoetic stem cell of the bone marrow and is characterized by greatly increased numbers of granulocytes in the blood. Myeloid and other hematopoetic cell lineages are involved in the process of clonal proliferation and differentiation. On the cellular level, CML is associated with a specific chromosome abnormality, the t(9; 22) reciprocal translocation that forms the Philadelphia (Ph) chromosome. The Ph chromosome is the result of a molecular rearrangement between the c-ABL proto-oncogene on chromosome 9 and the BCR (breakpoint cluster region) gene on chromosome 22. The BCR/ABL fusion gene encodes p210 BCR/ABL, an oncoprotein, which, unlike the normal p145 c-Abl, has constitutive tyrosine kinase activity and is predominantly localized in the cytoplasm. While fusion of c-ABL and BCR is believed to be the primary cause of the chronic phase of CML, progression to blast crisis requires other molecular changes. Common secondary abnormalities include mutations in TP53, RB, and p16/INK4A, or overexpression of genes such as EVI1. Additional chromosome translocations are also observed,such as t(3;21)(q26;q22), which generates AML1-EVI1.
Original Entry
KGML comment: “Creation date: Jul 13, 2010 10:57:59 +0900 (GMT+09:00)”
KGML version was: 0.71

Compartments: Chronic myeloid leukemia (size 1)

Species
- p53 signaling pathway: symbol qual_p53_signaling_pathway; KEGG hsa04115. Original Kegg Entry p53 signaling pathway - Homo sapiens (human)
- RUNX1: symbol qual_RUNX1; KEGG hsa:2122; KEGG hsa:861; GeneID 2122; GeneID 861; OMIM:165215; OMIM:151385; Ensembl ENSG00000085276; Ensembl ENSG00000159216. Original Kegg Entry Description for “MECOM, AML1-EVI-1, EVI1, MDS1, MDS1-EVI1, MGC163392, MGC97004, PRDM3”: MDS1 and EVI1 complex locus Description for “RUNX1, AML1, AML1-EVI-1, AMLCR1, CBFA2, EVI-1, PEBP2aB”: runt-related transcription factor 1
- BCL2L1: symbol qual_BCL2L1; KEGG hsa:598; GeneID 598; OMIM:600039; Ensembl ENSG00000171552; UniProt Q07817 BCL2L1; UniProt Q5TE63; hgnc HGNC:992. Original Kegg Entry Description for “BCL2L1, BCL-XL/S, BCL2L, BCLX, BCLXL, BCLXS, Bcl-X, DKFZp781P2092, PPP1R52, bcl-xL, bcl-xS”: BCL2-like 1
- PTPN11: symbol qual_PTPN11; KEGG hsa:5781; GeneID 5781; OMIM:176876; Ensembl ENSG00000179295; UniProt Q06124 PTPN11; hgnc HGNC:9644; EC 3.1.3.48. Original Kegg Entry Description for “PTPN11, BPTP3, CFC, MGC14433, NS1, PTP-1D, PTP2C, SH-PTP2, SH-PTP3, SHP2”: protein tyrosine phosphatase, non-receptor type 11
- BCR: symbol qual_BCR; KEGG hsa:25; KEGG hsa:613; GeneID 25; GeneID 613; OMIM:189980; OMIM:151410; Ensembl ENSG00000097007; Ensembl ENSG00000186716. Original Kegg Entry Description for “ABL1, ABL, JTK7, bcr/abl, c-ABL, p150, v-abl”: c-abl oncogene 1, non-receptor tyrosine kinase (EC:2.7.10.2) Description for “BCR, ALL, BCR1, CML, D22S11, D22S662, FLJ16453, PHL”: breakpoint cluster region
- TP53: symbol qual_TP53; KEGG hsa:7157; GeneID 7157; OMIM:191170; Ensembl ENSG00000141510; UniProt P04637 TP53; UniProt Q53GA5; hgnc HGNC:11998. Original Kegg Entry Description for “TP53, FLJ92943, LFS1, P53, TRP53”: tumor protein p53
- TGF-beta signaling pathway: symbol qual_TGFbeta_signaling_pathway; KEGG hsa04350; GO:0007179. Original Kegg Entry TGF-beta signaling pathway - Homo sapiens (human)
- Hematopoietic cell lineage: symbol qual_Hematopoietic_cell_lineage; KEGG hsa04640. Original Kegg Entry Hematopoietic cell lineage - Homo sapiens (human)
- Apoptosis: symbol qual_Apoptosis; KEGG hsa04210; GO:0006915. Original Kegg Entry Apoptosis - Homo sapiens (human)
- TGFB: symbol qual_TGFB; KEGG hsa:7040; KEGG hsa:7042; KEGG hsa:7043; GeneID 7040; GeneID 7042; GeneID 7043; OMIM:190180; OMIM:190220. Original Kegg Entry Description for “TGFB1, CED, DPD1, LAP, TGFB, TGFbeta”: transforming growth factor, beta 1 Description for “TGFB2, MGC116892, TGF-beta2”: transforming growth factor, beta 2 Description for “TGFB3, ARVD, FLJ16571, TGF-beta3”: transforming growth factor, beta 3
- HDAC: symbol qual_HDAC; KEGG hsa:3065; KEGG hsa:3066; GeneID 3065; GeneID 3066; OMIM:601241; OMIM:605164; Ensembl ENSG00000116478; Ensembl ENSG00000196591. Original Kegg Entry Description for “HDAC1, DKFZp686H12203, GON-10, HD1, RPD3, RPD3L1”: histone deacetylase 1 Description for “HDAC2, HD2, RPD3, YAF1”: histone deacetylase 2 (EC:3.5.1.98)
- CTBP: symbol qual_CTBP; KEGG hsa:1487; KEGG hsa:1488; GeneID 1487; GeneID 1488; OMIM:602618; OMIM:602619; Ensembl ENSG00000159692; Ensembl ENSG00000175029. Original Kegg Entry Description for “CTBP1, BARS, MGC104684”: C-terminal binding protein 1 Description for “CTBP2”: C-terminal binding protein 2
- MECOM: symbol qual_MECOM; KEGG hsa:2122; GeneID 2122; OMIM:165215; Ensembl ENSG00000085276; UniProt Q03112 MECOM; UniProt Q13465 MECOM; UniProt C7FEN9; hgnc HGNC:3498. Original Kegg Entry Description for “MECOM, AML1-EVI-1, EVI1, MDS1, MDS1-EVI1, MGC163392, MGC97004, PRDM3”: MDS1 and EVI1 complex locus
- MYC: symbol qual_MYC; KEGG hsa:4609; GeneID 4609; OMIM:190080; Ensembl ENSG00000136997; UniProt P01106 MYC; hgnc HGNC:7553. Original Kegg Entry Description for “MYC, MRTL, bHLHe39, c-Myc”: v-myc myelocytomatosis viral oncogene homolog (avian)
- TGFBR2: symbol qual_TGFBR2; KEGG hsa:7048; GeneID 7048; OMIM:190182; Ensembl ENSG00000163513; UniProt P37173 TGFBR2; UniProt D2JYI1; UniProt A3QNQ0; hgnc HGNC:11773. Original Kegg Entry Description for “TGFBR2, AAT3, FAA3, LDS1B, LDS2B, MFS2, RIIC, TAAD2, TGFR-2, TGFbeta-RII”: transforming growth factor, beta receptor II (70/80kDa)
- TGFBR1: symbol qual_TGFBR1; KEGG hsa:7046; GeneID 7046; OMIM:190181; Ensembl ENSG00000106799; UniProt P36897 TGFBR1; UniProt Q5T7S2; hgnc HGNC:11772; EC 2.7.11.30. Original Kegg Entry Description for “TGFBR1, AAT5, ACVRLK4, ALK-5, ALK5, LDS1A, LDS2A, MSSE, SKR4, TGFR-1”: transforming growth factor, beta receptor 1 (EC:2.7.11.30)
- STAT5: symbol qual_STAT5; KEGG hsa:6776; KEGG hsa:6777; GeneID 6776; GeneID 6777; OMIM:601511; OMIM:604260; Ensembl ENSG00000126561; Ensembl ENSG00000173757. Original Kegg Entry Description for “STAT5A, MGF, STAT5”: signal transducer and activator of transcription 5A Description for “STAT5B, STAT5”: signal transducer and activator of transcription 5B
- SMAD4: symbol qual_SMAD4; KEGG hsa:4089; GeneID 4089; OMIM:600993; Ensembl ENSG00000141646; UniProt Q13485 SMAD4; hgnc HGNC:6770. Original Kegg Entry Description for “SMAD4, DPC4, JIP, MADH4”: SMAD family member 4
- RELA: symbol qual_RELA; KEGG hsa:4790; KEGG hsa:5970; GeneID 4790; GeneID 5970; OMIM:164011; OMIM:164014; Ensembl ENSG00000109320; Ensembl ENSG00000173039. Original Kegg Entry Description for “NFKB1, DKFZp686C01211, EBP-1, KBF1, MGC54151, NF-kappa-B, NF-kappaB, NFKB-p105, NFKB-p50, NFkappaB, p105, p50”: nuclear factor of kappa light polypeptide gene enhancer in B-cells 1 Description for “RELA, MGC131774, NFKB3, p65”: v-rel reticuloendotheliosis viral oncogene homolog A (avian)
- NFKBIA: symbol qual_NFKBIA; KEGG hsa:4792; GeneID 4792; OMIM:164008; Ensembl ENSG00000100906; UniProt P25963 NFKBIA; hgnc HGNC:7797. Original Kegg Entry Description for “NFKBIA, IKBA, MAD-3, NFKBI”: nuclear factor of kappa light polypeptide gene enhancer in B-cells inhibitor, alpha
- CDKN1B: symbol qual_CDKN1B; KEGG hsa:1027; GeneID 1027; OMIM:600778; Ensembl ENSG00000111276; UniProt P46527 CDKN1B; UniProt Q6I9V6; hgnc HGNC:1785. Original Kegg Entry Description for “CDKN1B, CDKN4, KIP1, MEN1B, MEN4, P27KIP1”: cyclin-dependent kinase inhibitor 1B (p27, Kip1)
- MDM2: symbol qual_MDM2; KEGG hsa:4193; GeneID 4193; OMIM:164785; Ensembl ENSG00000135679; UniProt Q00987 MDM2; hgnc HGNC:6973; EC 6.3.2.19. Original Kegg Entry Description for “MDM2, HDMX, MGC5370, MGC71221, hdm2”: Mdm2 p53 binding protein homolog (mouse)
- IKBKG: symbol qual_IKBKG; KEGG hsa:1147; KEGG hsa:3551; KEGG hsa:8517; GeneID 1147; GeneID 3551; GeneID 8517; OMIM:600664; OMIM:603258. Original Kegg Entry Description for “CHUK, IKBKA, IKK-alpha, IKK1, IKKA, NFKBIKA, TCF16”: conserved helix-loop-helix ubiquitous kinase Description for “IKBKB, FLJ33771, FLJ36218, FLJ38368, FLJ40509, IKK-beta, IKK2, IKKB, MGC131801, NFKBIKB”: inhibitor of kappa light polypeptide gene enhancer in B-cells, kinase beta (EC:2.7.11.10) Description for “IKBKG, AMCBX1, FIP-3, FIP3, Fip3p, IKK-gamma, IP, IP1, IP2, IPD2, NEMO”: inhibitor of kappa light polypeptide gene enhancer in B-cells, kinase gamma
- BAD: symbol qual_BAD; KEGG hsa:572; GeneID 572; OMIM:603167; Ensembl ENSG00000002330; UniProt Q92934 BAD; UniProt Q6FH21 BAD; hgnc HGNC:936. Original Kegg Entry Description for “BAD, BBC2, BCL2L8”: BCL2-associated agonist of cell death
- CDKN2A: symbol qual_CDKN2A; KEGG hsa:1029; GeneID 1029; OMIM:600160; Ensembl ENSG00000147889; UniProt P42771 CDKN2A; UniProt Q8N726 CDKN2A; UniProt A5X2G7 CDKN2A; UniProt G3XAG3 CDKN2A. Original Kegg Entry Description for “CDKN2A, ARF, CDK4I, CDKN2, CMM2, INK4, INK4A, MLM, MTS-1, MTS1, P14, P14ARF, P16, P16-INK4A, P16INK4, P16INK4A, P19, P19ARF, TP16”: cyclin-dependent kinase inhibitor 2A (melanoma, p16, inhibits CDK4)
- CDKN1A: symbol qual_CDKN1A; KEGG hsa:1026; GeneID 1026; OMIM:116899; Ensembl ENSG00000124762; UniProt P38936 CDKN1A; UniProt Q6FI05 CDKN1A; hgnc HGNC:1784. Original Kegg Entry Description for “CDKN1A, CAP20, CDKN1, CIP1, MDA-6, P21, SDI1, WAF1, p21CIP1”: cyclin-dependent kinase inhibitor 1A (p21, Cip1)
- SOS: symbol qual_SOS; KEGG hsa:6654; KEGG hsa:6655; GeneID 6654; GeneID 6655; OMIM:182530; OMIM:601247; Ensembl ENSG00000115904; Ensembl ENSG00000100485. Original Kegg Entry Description for “SOS1, GF1, GGF1, GINGF, HGF, NS4”: son of sevenless homolog 1 (Drosophila) Description for “SOS2, FLJ25596”: son of sevenless homolog 2 (Drosophila)
- GRB2: symbol qual_GRB2; KEGG hsa:2885; GeneID 2885; OMIM:108355; Ensembl ENSG00000177885; UniProt P62993 GRB2; UniProt B0LPF3; hgnc HGNC:4566. Original Kegg Entry Description for “GRB2, ASH, EGFRBP-GRB2, Grb3-3, MST084, MSTP084, NCKAP2”: growth factor receptor-bound protein 2
- SHC: symbol qual_SHC; KEGG hsa:25759; KEGG hsa:399694; KEGG hsa:53358; KEGG hsa:6464; GeneID 25759; GeneID 399694; GeneID 53358; GeneID 6464. Original Kegg Entry Description for “SHC2, SCK, SHCB, SLI”: SHC (Src homology 2 domain containing) transforming protein 2 Description for “SHC4, MGC34023, RaLP, SHCD”: SHC (Src homology 2 domain containing) family, member 4 Description for “SHC3, DKFZp686H1544, FLJ45325, N-Shc, NSHC, RAI, SHCC”: SHC (Src homology 2 domain containing) transforming protein 3 Description for “SHC1, FLJ26504, SHC, SHCA”: SHC (Src homology 2 domain containing) transforming protein 1
- GAB2: symbol qual_GAB2; KEGG hsa:9846; GeneID 9846; OMIM:606203; Ensembl ENSG00000033327; UniProt Q9UQC2 GAB2; hgnc HGNC:14458. Original Kegg Entry Description for “GAB2, KIAA0571”: GRB2-associated binding protein 2
- CRK: symbol qual_CRK; KEGG hsa:1398; KEGG hsa:1399; GeneID 1398; GeneID 1399; OMIM:164762; OMIM:602007; Ensembl ENSG00000167193; Ensembl ENSG00000099942. Original Kegg Entry Description for “CRK, CRKII”: v-crk sarcoma virus CT10 oncogene homolog (avian) Description for “CRKL”: v-crk sarcoma virus CT10 oncogene homolog (avian)-like
- CBL: symbol qual_CBL; KEGG hsa:23624; KEGG hsa:867; KEGG hsa:868; GeneID 23624; GeneID 867; GeneID 868; OMIM:608453; OMIM:165360. Original Kegg Entry Description for “CBLC, CBL-3, CBL-SL, RNF57”: Cas-Br-M (murine) ecotropic retroviral transforming sequence c Description for “CBL, C-CBL, CBL2, NSLL, RNF55”: Cas-Br-M (murine) ecotropic retroviral transforming sequence Description for “CBLB, Cbl-b, DKFZp686J10223, DKFZp779A0729, DKFZp779F1443, FLJ36865, FLJ41152, RNF56”: Cas-Br-M (murine) ecotropic retroviral transforming sequence b
- Phosphatidylinositol-3,4,5-trisphosphate: symbol qual_Phosphatidylinositol345trisphosphate; KEGG C05981; CHEBI:16618. Original Kegg Entry 1,2-Diacyl-sn-glycero-3-phospho-(1'-myo-inositol-3',4',5'-bisphosphate) All given names: Phosphatidylinositol-3,4,5-trisphosphate 1-Phosphatidyl-1D-myo-inositol 3,4,5-trisphosphate 1,2-Diacyl-sn-glycero-3-phospho-(1'-myo-inositol-3',4',5'-bisphosphate) Formula: C11H20O22P4R2
- E2F: symbol qual_E2F; KEGG hsa:1869; KEGG hsa:1870; KEGG hsa:1871; GeneID 1869; GeneID 1870; GeneID 1871; OMIM:189971; OMIM:600426. Original Kegg Entry Description for “E2F1, E2F-1, RBAP1, RBBP3, RBP3”: E2F transcription factor 1 Description for “E2F2, E2F-2”: E2F transcription factor 2 Description for “E2F3, DKFZp686C18211, E2F-3, KIAA0075, MGC104598”: E2F transcription factor 3
- RB1: symbol qual_RB1; KEGG hsa:5925; GeneID 5925; OMIM:614041; Ensembl ENSG00000139687; UniProt P06400 RB1; hgnc HGNC:9884. Original Kegg Entry Description for “RB1, OSRC, RB, p105-Rb, pRb, pp110”: retinoblastoma 1
- SMAD3: symbol qual_SMAD3; KEGG hsa:4088; GeneID 4088; OMIM:603109; Ensembl ENSG00000166949; UniProt P84022 SMAD3; UniProt B7Z9Q2 SMAD3; UniProt B7Z4Z5 SMAD3; UniProt F5H383 SMAD3. Original Kegg Entry Description for “SMAD3, DKFZp586N0721, DKFZp686J10186, HSPC193, HsT17436, JV15-2, LDS1C, MADH3, MGC60396”: SMAD family member 3
- CDK: symbol qual_CDK; KEGG hsa:1019; KEGG hsa:1021; GeneID 1019; GeneID 1021; OMIM:123829; OMIM:603368; Ensembl ENSG00000135446; Ensembl ENSG00000105810. Original Kegg Entry Description for “CDK4, CMM3, MGC14458, PSK-J3”: cyclin-dependent kinase 4 Description for “CDK6, MGC59692, PLSTIRE”: cyclin-dependent kinase 6 (EC:2.7.11.22)
- CCND1: symbol qual_CCND1; KEGG hsa:595; GeneID 595; OMIM:168461; Ensembl ENSG00000110092; UniProt P24385 CCND1; UniProt Q6FI00; hgnc HGNC:1582. Original Kegg Entry Description for “CCND1, BCL1, D11S287E, PRAD1, U21B31”: cyclin D1
- MAPK signaling pathway: symbol qual_MAPK_signaling_pathway; KEGG hsa04010. Original Kegg Entry MAPK signaling pathway - Homo sapiens (human)
- AKT: symbol qual_AKT; KEGG hsa:10000; KEGG hsa:207; KEGG hsa:208; GeneID 10000; GeneID 207; GeneID 208; OMIM:611223; OMIM:164730. Original Kegg Entry Description for “AKT3, DKFZp434N0250, PKB-GAMMA, PKBG, PRKBG, RAC-PK-gamma, RAC-gamma, STK-2”: v-akt murine thymoma viral oncogene homolog 3 (protein kinase B, gamma) (EC:2.7.11.1) Description for “AKT1, AKT, MGC99656, PKB, PKB-ALPHA, PRKBA, RAC, RAC-ALPHA”: v-akt murine thymoma viral oncogene homolog 1 Description for “AKT2, PKBB, PKBBETA, PRKBB, RAC-BETA”: v-akt murine thymoma viral oncogene homolog 2
- PIK3: symbol qual_PIK3; KEGG hsa:23533; KEGG hsa:5290; KEGG hsa:5291; KEGG hsa:5293; KEGG hsa:5294; KEGG hsa:5295; KEGG hsa:5296; KEGG hsa:8503. Original Kegg Entry Description for “PIK3R5, F730038I15Rik, FLJ26116, FOAP-2, P101-PI3K, p101”: phosphoinositide-3-kinase, regulatory subunit 5 Description for “PIK3CA, MGC142161, MGC142163, PI3K, p110-alpha”: phosphoinositide-3-kinase, catalytic, alpha polypeptide Description for “PIK3CB, DKFZp779K1237, MGC133043, P110BETA, PI3K, PI3KBETA, PIK3C1”: phosphoinositide-3-kinase, catalytic, beta polypeptide (EC:2.7.1.153) Description for “PIK3CD, P110DELTA, PI3K, p110D”: phosphoinositide-3-kinase, catalytic, delta polypeptide (EC:2.7.1.153) Description for “PIK3CG, PI3CG, PI3K, PI3Kgamma, PIK3”: p
- Cell cycle: symbol qual_Cell_cycle; KEGG hsa04110; GO:0000278. Original Kegg Entry Cell cycle - Homo sapiens (human)
- MAPK: symbol qual_MAPK; KEGG hsa:5594; KEGG hsa:5595; GeneID 5594; GeneID 5595; OMIM:176948; OMIM:601795; Ensembl ENSG00000100030; Ensembl ENSG00000102882. Original Kegg Entry Description for “MAPK1, ERK, ERK2, ERT1, MAPK2, P42MAPK, PRKM1, PRKM2, p38, p40, p41, p41mapk”: mitogen-activated protein kinase 1 Description for “MAPK3, ERK-1, ERK1, ERT2, HS44KDAP, HUMKER1A, MGC20180, P44ERK1, P44MAPK, PRKM3, p44-ERK1, p44-MAPK”: mitogen-activated protein kinase 3
- MAP2K: symbol qual_MAP2K; KEGG hsa:5604; KEGG hsa:5605; GeneID 5604; GeneID 5605; OMIM:176872; OMIM:601263; Ensembl ENSG00000169032; Ensembl ENSG00000126934. Original Kegg Entry Description for “MAP2K1, MAPKK1, MEK1, MKK1, PRKMK1”: mitogen-activated protein kinase kinase 1 (EC:2.7.12.2) Description for “MAP2K2, FLJ26075, MAPKK2, MEK2, MKK2, PRKMK2”: mitogen-activated protein kinase kinase 2 (EC:2.7.12.2)
- BRAF: symbol qual_BRAF; KEGG hsa:369; KEGG hsa:5894; KEGG hsa:673; GeneID 369; GeneID 5894; GeneID 673; OMIM:311010; OMIM:164760. Original Kegg Entry Description for “ARAF, A-RAF, ARAF1, PKS2, RAFA1”: v-raf murine sarcoma 3611 viral oncogene homolog (EC:2.7.11.1) Description for “RAF1, CRAF, NS5, Raf-1, c-Raf”: v-raf-1 murine leukemia viral oncogene homolog 1 Description for “BRAF, B-RAF1, BRAF1, FLJ95109, MGC126806, MGC138284, NS7, RAFB1”: v-raf murine sarcoma viral oncogene homolog B1 (EC:2.7.11.1)
- NRAS: symbol qual_NRAS; KEGG hsa:3265; KEGG hsa:3845; KEGG hsa:4893; GeneID 3265; GeneID 3845; GeneID 4893; OMIM:190020; OMIM:190070. Original Kegg Entry Description for “HRAS, C-BAS/HAS, C-H-RAS, C-HA-RAS1, CTLO, H-RASIDX, HAMSV, HRAS1, K-RAS, N-RAS, RASH1”: v-Ha-ras Harvey rat sarcoma viral oncogene homolog Description for “KRAS, C-K-RAS, K-RAS2A, K-RAS2B, K-RAS4A, K-RAS4B, KI-RAS, KRAS1, KRAS2, NS, NS3, RASK2”: v-Ki-ras2 Kirsten rat sarcoma viral oncogene homolog Description for “NRAS, ALPS4, N-ras, NRAS1, NS6”: neuroblastoma RAS viral (v-ras) oncogene homolog
- undefined: symbol qual_undefined; KEGG hsa:1398; KEGG hsa:1399; KEGG hsa:23624; KEGG hsa:867; KEGG hsa:868. Original Kegg Entry This species is a group, consisting of 3 components: CRK CBL CRK

Logical rules
- AKT: 
   inputs: PIK3 (regulates)
- PIK3: 
   inputs: undefined (activates)
- GRB2: 
   inputs: BCR (activates)
- GAB2: 
   inputs: GRB2 (activates)
- PIK3: 
   inputs: GAB2 (activates)
- PTPN11: 
   inputs: GAB2 (activates)
- SOS: 
   inputs: GRB2 (activates)
- NRAS: 
   inputs: SOS (activates)
- BRAF: 
   inputs: NRAS (activates)
- undefined: 
   inputs: TGFB (activates)
- undefined: 
   inputs: MECOM (activates)
- undefined: 
   inputs: RUNX1 (activates)
- undefined: 
   inputs: BCR (activates)
- IKBKG: 
   inputs: AKT (activates)
- NFKBIA: 
   inputs: IKBKG (activates)
- MDM2: 
   inputs: AKT (activates)
- SHC: 
   inputs: BCR (activates)
- MAP2K: 
   inputs: BRAF (activates)
- MAPK: 
   inputs: MAP2K (activates)
- RB1: 
   inputs: undefined (activates)
- SMAD3: 
   inputs: undefined (activates)
- BAD: 
   inputs: AKT (inhibits)
- CDKN1B: 
   inputs: AKT (inhibits)
- TP53: 
   inputs: MDM2 (inhibits)
- TP53: 
   inputs: MDM2 (inhibits)
- undefined: 
   inputs: CDKN1A (inhibits)
- SMAD3: 
   inputs: SMAD4 (regulates)
- CDKN1A: 
   inputs: TP53 (activates)
- NFKBIA: 
   inputs: RELA (regulates)
- RB1: 
   inputs: E2F (regulates)
- BCL2L1: 
   inputs: BAD (inhibits)
- MYC: 
   inputs: BCR (regulates)
- STAT5: 
   inputs: BCR (activates)
- BCL2L1: 
   inputs: STAT5 (activates)
- MDM2: 
   inputs: CDKN2A (regulates)
- undefined: 
   inputs: CDKN2A (regulates)